Pathway figure: Function of cGAS-STING Pathway in Treatment of Pancreatic Cancer
Paper: The Function of cGAS-STING Pathway in Treatment of Pancreatic Cancer. Ghazal Mohseni, et al. Front Immunol. 2021;12:781032. PMC8630697, F2

Caption: Shows the effect of the cGAS-STING pathway on different types of cells in the pancreas. The cGAS-STING pathway exacerbates acute pancreatitis by increasing tumor necrosis factor-alpha (TNFα) and IFNβ. On the other hand, this pathway regulates the production of Th17, which protects against chronic pancreatitis. The cGAS-STING pathway is also involved in the lipotoxic injury of β cells.
